Pathway figure: Transductional pathways associated with the activation of the 5-HT1AR overexpressed in non-neuronal cell lines
Paper: What Do We Really Know About 5-HT1A Receptor Signaling in Neuronal Cells?. Paulina S. Rojas, et al. Front Cell Neurosci. 2016;10:272. PMC5121227, Figure 2

Caption: Transductional pathways associated with the activation of the 5-HT1AR overexpressed in non-neuronal cell lines. Signaling pathways of the 5-HT1A-R in CHO (cells derived from Chinese hamster ovary) and HEK293 (human embryonic kidney) cells are described. Activation of the receptor reduces cAMP levels through the inhibition of AC I, with a subsequent decrease in PKA activity; an effect mediated by Gαi/0. In contrast, co-expression of the receptor with AC II promotes an increase in the activity of this enzyme, increasing cAMP levels and PKA activation; effect mediated by βγ. The release of βγ after the activation of the receptor promotes ERK phosphorylation through two pathways, which involve the Ras-Raf-MEK and phosphatidylcholine-specific phospholipase C (PC-PLC) proteins. Moreover, the increase in ERK phosphorylation after the activation of the receptor promotes a reduction in caspase-3 activity; an effect mediated by the activation of the nuclear factor κB (NF-κB) transcription factor. Additionally, the activation of the 5-HT1AR also activates the PI3K-Akt pathway, which participates in ERK phosphorylation.
